Caption: aReaction conditions: (a) PyBroP, Et3N, dioxane, rt, 2 h; (b) ArB(OH)2 or ArB(OH)2-pinacolate ester, PdCl2dppf, Na2CO3, 5:1 dioxane–H2O, 100 °C, 4 h, 64% (average, 2 steps, from 109); (c) aq. NaOH, THF, rt, 4 h, 80% (average); (d) R–C=C–B(OH)2 or respective pinacolate ester, PdCl2(PPh3)2, Na2CO3, 5:1 dioxane–H2O, 100 °C, 4 h, 76–84% (2 steps, from 109); (e) BOP, DBU, HNR1R2, dioxane, 70 °C, 5 h, 22–79%. bThe structures of 37–59, 61–62 and 66–90 are shown in and .
Paper: Non-nucleoside Inhibitors of BasE, An Adenylating Enzyme in the Siderophore Biosynthetic Pathway of the Opportunistic Pathogen Acinetobacter baumannii. João Neres, et al. J Med Chem. ;56(6):2385-2405. PMC3621123, SF3
Pathway figure: Scheme 3 a,b
